Dual sequential cell death checkpoints in the TNFR1 signaling pathway
Ripoptocide – A Spark for Inflammation. Rosalind L. Ang, et al. Front Cell Dev Biol. 2019;7:163. PMC6700212, F1

Dual sequential cell death checkpoints in the TNFR1 signaling pathway. (A) In most cells, binding of TNF to its receptor TNFR1 does not trigger cell death. This is due to the presence of two sequential cell death checkpoints. The early checkpoint occurs rapidly following TNFR1 ligation when RIPK1 is conjugated with K63- and M1-linked poly-ubiquitin chains catalyzed by the TRAF2/cIAP1/2 and LUBAC E3 ligases, respectively. When this occurs, RIPK1 functions as pro-survival signaling molecule and does not associate with the FADD/CASPASE 8 death-signaling complex. This early checkpoint is reinforced by IKK-mediated phosphorylation of RIPK1 and CYLD to further inhibit their death-signaling capabilities. The late checkpoint occurs when NFκB translocates to the nucleus to upregulate expression of pro-survival genes. The two checkpoints function in different ways to protect cells from death; the early checkpoint does not require de novo gene transcription whereas the later checkpoint does. (B) The early checkpoint fails when RIPK1 ubiquitination is disrupted. This happens when the ubiquitin E3 ligases (e.g., TRAF2, cIAP1/2, LUBAC) is inhibited or deleted. An increase in the activity of deubiquitinases (e.g., CYLD), which remove ubiquitin from RIPK1, can similarly lead to the disruption of the early checkpoint. Impaired ubiquitination of RIPK1 leads to its association with FADD and CASPASE 8 to initiate apoptosis, or with RIPK3 to induce necroptosis if apoptosis is inhibited. We use the term ripoptocide to denote this RIPK1-dependent death, which can lead to inflammation.

Automatic matches of the figure's words to Homo sapiens gene names (unchecked): TRADD, RIPK1, TRAF2, CYLD, RIPK3, FADD, MLKL, TNF
